OptFlux repository model iFap484: Fatty Acids
Organism: Faecalibacterium prausnitzii
64 reactions and 12 genes.

- ATP_C10H16N5O13P3 + Acetyl-CoA_C23H38N7O17P3S + Bicarbonate_CH2O3 → ADP_C10H15N5O10P2 + H+ + Phosphate_H3O4P + Malonyl-CoA_C24H33N7O19P3S in the cytosol. acetyl-CoA carboxylase (EC 6.4.1.2), encoded by FAEPRAA2165_03066 and FAEPRAA2165_03065.
- acyl carrier protein_C11H21N2O7PRS + Malonyl-CoA_C24H33N7O19P3S ⇌ Coenzyme A_C21H36N7O16P3S + Malonyl-[acyl-carrier protein]_C14H22N2O10PRS in the cytosol. Malonyl-CoA-ACP transacylase (EC 2.3.1.-, 2.3.1.0, 2.3.1.39), encoded by FAEPRAA2165_01395 and FAEPRAA2165_02879 and FAEPRAA2165_03064 and FAEPRAA2165_03070.
- Acetyl-CoA_C23H38N7O17P3S + acyl carrier protein_C11H21N2O7PRS ⇌ Coenzyme A_C21H36N7O16P3S + Acetyl-ACP_C13H23N2O8PRS in the cytosol. Acetyl-CoA ACP transacylase (EC 2.3.1.-, 2.3.1.179, 2.3.1.180), encoded by FAEPRAA2165_03067.
- H+ + Acetyl-CoA_C23H38N7O17P3S + Malonyl-[acyl-carrier protein]_C14H22N2O10PRS → CO2_CO2 + Coenzyme A_C21H36N7O16P3S + Acetoacetyl-ACP_C15H25N2O9PRS in the cytosol. beta-ketoacyl-ACP synthase (2) (EC 2.3.1.180), encoded by FAEPRAA2165_03072 and FAEPRAA2165_03067.
- H+ + NADPH_C21H30N7O17P3 + Acetoacetyl-ACP_C15H25N2O9PRS ⇌ NADP+_C21H28N7O17P3 + (3R)-3-Hydroxyacyl-[acyl-carrier protein]_C15H27N2O9PRS in the cytosol. 3-oxoacyl-[acyl-carrier-protein] reductase (n-C4:0) (EC 1.1.1.100), encoded by FAEPRAA2165_00678 and FAEPRAA2165_03071.
- H+ + NADPH_C21H30N7O17P3 + 3-Oxohexanoyl-[acyl-carrier protein]_C17H29N2O9PRS ⇌ NADP+_C21H28N7O17P3 + (R)-3-Hydroxyhexanoyl-[acyl-carrier protein]_C17H31N2O9PRS in the cytosol. 3-oxoacyl-[acyl-carrier-protein] reductase (n-C6:0) (EC 1.1.1.100, 2.3.1.-, 2.3.1.85), encoded by FAEPRAA2165_00678 and FAEPRAA2165_03071.
- H+ + NADPH_C21H30N7O17P3 + 3-Oxooctanoyl-[acyl-carrier protein]_C19H33N2O9PRS ⇌ NADP+_C21H28N7O17P3 + (R)-3-Hydroxyoctanoyl-[acyl-carrier protein]_C19H35N2O9PRS in the cytosol. 3-oxoacyl-[acyl-carrier-protein] reductase (n-C8:0) (EC 1.1.1.100, 2.3.1.-, 2.3.1.85), encoded by FAEPRAA2165_00678 and FAEPRAA2165_03071.
- H+ + NADPH_C21H30N7O17P3 + 3-Oxodecanoyl-[acyl-carrier protein]_C21H37N2O9PRS ⇌ NADP+_C21H28N7O17P3 + (R)-3-Hydroxydecanoyl-[acyl-carrier protein]_C21H39N2O9PRS in the cytosol. 3-oxoacyl-[acyl-carrier-protein] reductase (n-C10:0) (EC 1.1.1.100, 2.3.1.-, 2.3.1.85), encoded by FAEPRAA2165_00678 and FAEPRAA2165_03071.
- H+ + NADPH_C21H30N7O17P3 + 3-Oxododecanoyl-[acyl-carrier protein]_C23H41N2O9PRS ⇌ NADP+_C21H28N7O17P3 + (R)-3-Hydroxydodecanoyl-[acyl-carrier protein]_C23H43N2O9PRS in the cytosol. 3-oxoacyl-[acyl-carrier-protein] reductase (n-C12:0) (EC 1.1.1.100, 2.3.1.-, 2.3.1.85), encoded by FAEPRAA2165_00678 and FAEPRAA2165_03071.
- H+ + NADPH_C21H30N7O17P3 + 3-Oxotetradecanoyl-[acyl-carrier protein]_C25H45N2O9PRS ⇌ NADP+_C21H28N7O17P3 + (R)-3-Hydroxytetradecanoyl-[acyl-carrier protein]_C25H47N2O9PRS in the cytosol. 3-oxoacyl-[acyl-carrier-protein] reductase (n-C14:0) (EC 1.1.1.100, 2.3.1.-, 2.3.1.85), encoded by FAEPRAA2165_00678 and FAEPRAA2165_03071.
- H+ + NADPH_C21H30N7O17P3 + 3-Oxohexadecanoyl-[acyl-carrier protein]_C27H49N2O9PRS ⇌ NADP+_C21H28N7O17P3 + R-3-hydroxypalmitoyl-[acyl-carrier protein]_C27H51N2O9PRS in the cytosol. 3-oxoacyl-[acyl-carrier-protein] reductase (n-C16:0) (EC 1.1.1.100, 2.3.1.-, 2.3.1.85), encoded by FAEPRAA2165_00678 and FAEPRAA2165_03071.
- H+ + NADPH_C21H30N7O17P3 + 3-Oxooctadecanoyl-[acyl-carrier protein]_C29H53N2O9PRS ⇌ NADP+_C21H28N7O17P3 + (R)-3-Hydroxyoctadecanoyl-[acyl-carrier protein]_C29H55N2O9PRS in the cytosol. 3-oxoacyl-[acyl-carrier-protein] reductase (n-C18:0) (EC 1.1.1.100), encoded by FAEPRAA2165_00678 and FAEPRAA2165_03071.
- (R)-3-Hydroxyoctadecanoyl-[acyl-carrier protein]_C29H55N2O9PRS → H2O_H2O + trans-octadec-2-enoyl-[acyl-carrier protein]_C29H53N2O8PRS in the cytosol. 3-hydroxyacyl-[acyl-carrier-protein] dehydratase (n-C18:0) (EC 2.3.1.-, 4.2.1.-, 4.2.1.61), encoded by FAEPRAA2165_03073.
- H+ + NADPH_C21H30N7O17P3 + trans-octadec-2-enoyl-[acyl-carrier protein]_C29H53N2O8PRS → NADP+_C21H28N7O17P3 + Octadecanoyl-ACP (n-C18:0ACP)_C29H55N2O8PRS in the cytosol. enoyl-[acyl-carrier-protein] reductase (NADPH) (n-C18:0) (EC 1.3.1.10), encoded by FAEPRAA2165_03068.
- H+ + NADH_C21H29N7O14P2 + trans-octadec-2-enoyl-[acyl-carrier protein]_C29H53N2O8PRS → NAD+_C21H27N7O14P2 + Octadecanoyl-ACP (n-C18:0ACP)_C29H55N2O8PRS in the cytosol. enoyl-[acyl-carrier-protein] reductase (NADH) (n-C18:0) (EC 1.3.1.9), encoded by FAEPRAA2165_03068.
- R-3-hydroxypalmitoyl-[acyl-carrier protein]_C27H51N2O9PRS → H2O_H2O + trans-Hexadec-2-enoyl-[acyl-carrier protein]_C27H49N2O8PRS in the cytosol. 3-hydroxyacyl-[acyl-carrier-protein] dehydratase (n-C16:0) (EC 2.3.1.-, 2.3.1.85, 2.3.1.86), encoded by FAEPRAA2165_03073.
- H+ + NADPH_C21H30N7O17P3 + trans-Hexadec-2-enoyl-[acyl-carrier protein]_C27H49N2O8PRS → NADP+_C21H28N7O17P3 + Palmitoyl-ACP (n-C16:0ACP)_C27H51N2O8PRS in the cytosol. enoyl-[acyl-carrier-protein] reductase (NADPH) (n-C16:0) (EC 1.3.1.10), encoded by FAEPRAA2165_03068.
- H+ + Malonyl-[acyl-carrier protein]_C14H22N2O10PRS + Palmitoyl-ACP (n-C16:0ACP)_C27H51N2O8PRS → CO2_CO2 + acyl carrier protein_C11H21N2O7PRS + 3-Oxooctadecanoyl-[acyl-carrier protein]_C29H53N2O9PRS in the cytosol. 3-oxoacyl-[acyl-carrier-protein] synthase (n-C18:0) (EC 2.3.1.41), encoded by FAEPRAA2165_03072.
- H+ + NADH_C21H29N7O14P2 + trans-Hexadec-2-enoyl-[acyl-carrier protein]_C27H49N2O8PRS → NAD+_C21H27N7O14P2 + Palmitoyl-ACP (n-C16:0ACP)_C27H51N2O8PRS in the cytosol. enoyl-[acyl-carrier-protein] reductase (NADH) (n-C16:0) (EC 1.3.1.9), encoded by FAEPRAA2165_03068.
- (R)-3-Hydroxytetradecanoyl-[acyl-carrier protein]_C25H47N2O9PRS → H2O_H2O + trans-Tetradec-2-enoyl-[acyl-carrier protein]_C25H45N2O8PRS in the cytosol. 3-hydroxyacyl-[acyl-carrier-protein] dehydratase (n-C14:0) (EC 2.3.1.-, 2.3.1.85, 2.3.1.86), encoded by FAEPRAA2165_03073.
- H+ + NADPH_C21H30N7O17P3 + trans-Tetradec-2-enoyl-[acyl-carrier protein]_C25H45N2O8PRS → NADP+_C21H28N7O17P3 + Myristoyl-ACP (n-C14:0ACP)_C25H47N2O8PRS in the cytosol. enoyl-[acyl-carrier-protein] reductase (NADPH) (n-C14:0) (EC 2.3.1.86), encoded by FAEPRAA2165_03068.
- H+ + Malonyl-[acyl-carrier protein]_C14H22N2O10PRS + Myristoyl-ACP (n-C14:0ACP)_C25H47N2O8PRS → CO2_CO2 + acyl carrier protein_C11H21N2O7PRS + 3-Oxohexadecanoyl-[acyl-carrier protein]_C27H49N2O9PRS in the cytosol. 3-oxoacyl-[acyl-carrier-protein] synthase (n-C16:0) (EC 2.3.1.86), encoded by FAEPRAA2165_03072.
- H+ + NADH_C21H29N7O14P2 + trans-Tetradec-2-enoyl-[acyl-carrier protein]_C25H45N2O8PRS → NAD+_C21H27N7O14P2 + Myristoyl-ACP (n-C14:0ACP)_C25H47N2O8PRS in the cytosol. enoyl-[acyl-carrier-protein] reductase (NADH) (n-C14:0) (EC 2.3.1.-), encoded by FAEPRAA2165_03068.
- (R)-3-Hydroxydodecanoyl-[acyl-carrier protein]_C23H43N2O9PRS → H2O_H2O + trans-Dodec-2-enoyl-[acyl-carrier protein]_C23H41N2O8PRS in the cytosol. 3-hydroxyacyl-[acyl-carrier-protein] dehydratase (n-C12:0) (EC 2.3.1.-, 2.3.1.85, 2.3.1.86), encoded by FAEPRAA2165_03073.
- H+ + NADPH_C21H30N7O17P3 + trans-Dodec-2-enoyl-[acyl-carrier protein]_C23H41N2O8PRS → NADP+_C21H28N7O17P3 + Dodecanoyl-ACP (n-C12:0ACP)_C23H43N2O8PRS in the cytosol. enoyl-[acyl-carrier-protein] reductase (NADPH) (n-C12:0) (EC 2.3.1.86), encoded by FAEPRAA2165_03068.
- H+ + Malonyl-[acyl-carrier protein]_C14H22N2O10PRS + Dodecanoyl-ACP (n-C12:0ACP)_C23H43N2O8PRS → CO2_CO2 + acyl carrier protein_C11H21N2O7PRS + 3-Oxotetradecanoyl-[acyl-carrier protein]_C25H45N2O9PRS in the cytosol. 3-oxoacyl-[acyl-carrier-protein] synthase (n-C14:0) (EC 2.3.1.86), encoded by FAEPRAA2165_03072.
- H+ + NADH_C21H29N7O14P2 + trans-Dodec-2-enoyl-[acyl-carrier protein]_C23H41N2O8PRS → NAD+_C21H27N7O14P2 + Dodecanoyl-ACP (n-C12:0ACP)_C23H43N2O8PRS in the cytosol. enoyl-[acyl-carrier-protein] reductase (NADH) (n-C12:0) (EC 2.3.1.-), encoded by FAEPRAA2165_03068.
- (R)-3-Hydroxydecanoyl-[acyl-carrier protein]_C21H39N2O9PRS → H2O_H2O + trans-Dec-2-enoyl-[acyl-carrier protein]_C21H37N2O8PRS in the cytosol. 3-hydroxyacyl-[acyl-carrier-protein] dehydratase (n-C10:0) (EC 2.3.1.-, 2.3.1.85, 2.3.1.86), encoded by FAEPRAA2165_03073.
- H+ + NADPH_C21H30N7O17P3 + trans-Dec-2-enoyl-[acyl-carrier protein]_C21H37N2O8PRS → NADP+_C21H28N7O17P3 + Decanoyl-ACP (n-C10:0ACP)_C21H39N2O8PRS in the cytosol. enoyl-[acyl-carrier-protein] reductase (NADPH) (n-C10:0) (EC 2.3.1.86), encoded by FAEPRAA2165_03068.
- H+ + Malonyl-[acyl-carrier protein]_C14H22N2O10PRS + Decanoyl-ACP (n-C10:0ACP)_C21H39N2O8PRS → CO2_CO2 + acyl carrier protein_C11H21N2O7PRS + 3-Oxododecanoyl-[acyl-carrier protein]_C23H41N2O9PRS in the cytosol. 3-oxoacyl-[acyl-carrier-protein] synthase (n-C12:0) (EC 2.3.1.86), encoded by FAEPRAA2165_03072.
- H+ + NADH_C21H29N7O14P2 + trans-Dec-2-enoyl-[acyl-carrier protein]_C21H37N2O8PRS → NAD+_C21H27N7O14P2 + Decanoyl-ACP (n-C10:0ACP)_C21H39N2O8PRS in the cytosol. enoyl-[acyl-carrier-protein] reductase (NADH) (n-C10:0) (EC 2.3.1.-), encoded by FAEPRAA2165_03068.
- trans-Dec-2-enoyl-[acyl-carrier protein]_C21H37N2O8PRS ⇌ cis-dec-3-enoyl-[acyl-carrier protein] (n-C10:1)_C21H37N2O8PRS in the cytosol. trans-2-decenoyl-ACP isomerase, encoded by FAEPRAA2165_03073.
- H+ + Malonyl-[acyl-carrier protein]_C14H22N2O10PRS + cis-dec-3-enoyl-[acyl-carrier protein] (n-C10:1)_C21H37N2O8PRS → CO2_CO2 + acyl carrier protein_C11H21N2O7PRS + 3-oxo-cis-dodec-5-enoyl-[acyl-carrier protein]_C23H39N2O9PRS in the cytosol. 3-oxoacyl-[acyl-carrier-protein] synthase (n-C12:1) (EC 2.3.1.41), encoded by FAEPRAA2165_03072.
- H+ + NADPH_C21H30N7O17P3 + 3-oxo-cis-dodec-5-enoyl-[acyl-carrier protein]_C23H39N2O9PRS → NADP+_C21H28N7O17P3 + (R)-3-hydroxy-cis-dodec-5-enoyl-[acyl-carrier protein]_C23H41N2O9PRS in the cytosol. 3-oxoacyl-[acyl-carrier-protein] reductase (n-C12:1) (EC 1.1.1.100), encoded by FAEPRAA2165_00678 and FAEPRAA2165_03071.
- (R)-3-hydroxy-cis-dodec-5-enoyl-[acyl-carrier protein]_C23H41N2O9PRS → H2O_H2O + trans-3-cis-5-dodecenoyl-[acyl-carrier protein]_C23H39N2O8PRS in the cytosol. 3-hydroxyacyl-[acyl-carrier-protein] dehydratase (n-C12:1) (EC 4.2.1.61), encoded by FAEPRAA2165_03073.
- H+ + NADPH_C21H30N7O17P3 + trans-3-cis-5-dodecenoyl-[acyl-carrier protein]_C23H39N2O8PRS → NADP+_C21H28N7O17P3 + cis-dodec-5-enoyl-[acyl-carrier protein] (n-C12:1)_C23H41N2O8PRS in the cytosol. enoyl-[acyl-carrier-protein] reductase (NADPH) (n-C12:1) (EC 1.3.1.10), encoded by FAEPRAA2165_03068.
- H+ + Malonyl-[acyl-carrier protein]_C14H22N2O10PRS + cis-dodec-5-enoyl-[acyl-carrier protein] (n-C12:1)_C23H41N2O8PRS → CO2_CO2 + acyl carrier protein_C11H21N2O7PRS + 3-oxo-cis-myristol-7-eoyl-[acyl-carrier protein]_C25H43N2O9PRS in the cytosol. 3-oxoacyl-[acyl-carrier-protein] synthase (n-C14:1) (EC 2.3.1.41), encoded by FAEPRAA2165_03072.
- H+ + NADPH_C21H30N7O17P3 + 3-oxo-cis-myristol-7-eoyl-[acyl-carrier protein]_C25H43N2O9PRS → NADP+_C21H28N7O17P3 + (R)-3-hydroxy-cis-myristol-7-eoyl-[acyl-carrier protein]_C25H45N2O9PRS in the cytosol. 3-oxoacyl-[acyl-carrier-protein] reductase (n-C14:1) (EC 1.1.1.100), encoded by FAEPRAA2165_00678 and FAEPRAA2165_03071.
- (R)-3-hydroxy-cis-myristol-7-eoyl-[acyl-carrier protein]_C25H45N2O9PRS → H2O_H2O + trans-3-cis-7-myristoleoyl-[acyl-carrier protein]_C25H43N2O8PRS in the cytosol. 3-hydroxyacyl-[acyl-carrier-protein] dehydratase (n-C14:1) (EC 4.2.1.61), encoded by FAEPRAA2165_03073.
- H+ + NADPH_C21H30N7O17P3 + trans-3-cis-7-myristoleoyl-[acyl-carrier protein]_C25H43N2O8PRS → NADP+_C21H28N7O17P3 + cis-tetradec-7-enoyl-[acyl-carrier protein] (n-C14:1)_C25H45N2O8PRS in the cytosol. enoyl-[acyl-carrier-protein] reductase (NADPH) (n-C14:1) (EC 1.3.1.10), encoded by FAEPRAA2165_03068.
- H+ + Malonyl-[acyl-carrier protein]_C14H22N2O10PRS + cis-tetradec-7-enoyl-[acyl-carrier protein] (n-C14:1)_C25H45N2O8PRS → CO2_CO2 + acyl carrier protein_C11H21N2O7PRS + 3-oxo-cis-palm-9-eoyl-[acyl-carrier protein]_C27H47N2O9PRS in the cytosol. 3-oxoacyl-[acyl-carrier-protein] synthase (n-C16:1) (EC 2.3.1.41), encoded by FAEPRAA2165_03072.
- H+ + NADPH_C21H30N7O17P3 + 3-oxo-cis-palm-9-eoyl-[acyl-carrier protein]_C27H47N2O9PRS → NADP+_C21H28N7O17P3 + (R)-3-hydroxy-cis-palm-9-eoyl-[acyl-carrier protein]_C27H49N2O9PRS in the cytosol. 3-oxoacyl-[acyl-carrier-protein] reductase (n-C16:1) (EC 1.1.1.100), encoded by FAEPRAA2165_00678 and FAEPRAA2165_03071.
- (R)-3-hydroxy-cis-palm-9-eoyl-[acyl-carrier protein]_C27H49N2O9PRS → H2O_H2O + trans-3-cis-9-palmitoleoyl-[acyl-carrier protein]_C27H47N2O8PRS in the cytosol. 3-hydroxyacyl-[acyl-carrier-protein] dehydratase (n-C16:1) (EC 4.2.1.61), encoded by FAEPRAA2165_03073.
- H+ + NADPH_C21H30N7O17P3 + trans-3-cis-9-palmitoleoyl-[acyl-carrier protein]_C27H47N2O8PRS → NADP+_C21H28N7O17P3 + cis-hexadec-9-enoyl-[acyl-carrier protein] (n-C16:1)_C27H49N2O8PRS in the cytosol. enoyl-[acyl-carrier-protein] reductase (NADPH) (n-C16:1) (EC 1.3.1.10), encoded by FAEPRAA2165_03068.
- H+ + Malonyl-[acyl-carrier protein]_C14H22N2O10PRS + cis-hexadec-9-enoyl-[acyl-carrier protein] (n-C16:1)_C27H49N2O8PRS → CO2_CO2 + acyl carrier protein_C11H21N2O7PRS + 3-oxo-cis-vacc-11-enoyl-[acyl-carrier protein]_C29H51N2O9PRS in the cytosol. 3-oxoacyl-[acyl-carrier-protein] synthase (n-C18:1) (EC 2.3.1.179), encoded by FAEPRAA2165_03072.
- H+ + NADPH_C21H30N7O17P3 + 3-oxo-cis-vacc-11-enoyl-[acyl-carrier protein]_C29H51N2O9PRS → NADP+_C21H28N7O17P3 + (R)-3-hydroxy-cis-vacc-11-enoyl-[acyl-carrier protein]_C29H53N2O9PRS in the cytosol. 3-oxoacyl-[acyl-carrier-protein] reductase (n-C18:1) (EC 1.1.1.100), encoded by FAEPRAA2165_00678 and FAEPRAA2165_03071.
- (R)-3-hydroxy-cis-vacc-11-enoyl-[acyl-carrier protein]_C29H53N2O9PRS → H2O_H2O + trans-3-cis-11-vacceoyl-[acyl-carrier protein]_C29H51N2O8PRS in the cytosol. 3-hydroxyacyl-[acyl-carrier-protein] dehydratase (n-C18:1) (EC 4.2.1.61), encoded by FAEPRAA2165_03073.
- H+ + NADPH_C21H30N7O17P3 + trans-3-cis-11-vacceoyl-[acyl-carrier protein]_C29H51N2O8PRS → NADP+_C21H28N7O17P3 + cis-octadec-11-enoyl-[acyl-carrier protein] (n-C18:1)_C29H53N2O8PRS in the cytosol. enoyl-[acyl-carrier-protein] reductase (NADPH) (n-C18:1) (EC 1.3.1.10), encoded by FAEPRAA2165_03068.
- H+ + NADH_C21H29N7O14P2 + trans-3-cis-11-vacceoyl-[acyl-carrier protein]_C29H51N2O8PRS → NAD+_C21H27N7O14P2 + cis-octadec-11-enoyl-[acyl-carrier protein] (n-C18:1)_C29H53N2O8PRS in the cytosol. enoyl-[acyl-carrier-protein] reductase (NADH) (n-C18:1) (EC 1.3.1.9), encoded by FAEPRAA2165_03068.
- H+ + NADH_C21H29N7O14P2 + trans-3-cis-9-palmitoleoyl-[acyl-carrier protein]_C27H47N2O8PRS → NAD+_C21H27N7O14P2 + cis-hexadec-9-enoyl-[acyl-carrier protein] (n-C16:1)_C27H49N2O8PRS in the cytosol. enoyl-[acyl-carrier-protein] reductase (NADH) (n-C16:1) (EC 1.3.1.9), encoded by FAEPRAA2165_03068.
- H+ + NADH_C21H29N7O14P2 + trans-3-cis-7-myristoleoyl-[acyl-carrier protein]_C25H43N2O8PRS → NAD+_C21H27N7O14P2 + cis-tetradec-7-enoyl-[acyl-carrier protein] (n-C14:1)_C25H45N2O8PRS in the cytosol. enoyl-[acyl-carrier-protein] reductase (NADH) (n-C14:1) (EC 1.3.1.9), encoded by FAEPRAA2165_03068.
- H+ + NADH_C21H29N7O14P2 + trans-3-cis-5-dodecenoyl-[acyl-carrier protein]_C23H39N2O8PRS → NAD+_C21H27N7O14P2 + cis-dodec-5-enoyl-[acyl-carrier protein] (n-C12:1)_C23H41N2O8PRS in the cytosol. enoyl-[acyl-carrier-protein] reductase (NADH) (n-C12:1) (EC 1.3.1.9), encoded by FAEPRAA2165_03068.
- (R)-3-Hydroxyoctanoyl-[acyl-carrier protein]_C19H35N2O9PRS → H2O_H2O + trans-Oct-2-enoyl-[acyl-carrier protein]_C19H33N2O8PRS in the cytosol. 3-hydroxyacyl-[acyl-carrier-protein] dehydratase (n-C8:0) (EC 2.3.1.-, 2.3.1.85, 2.3.1.86), encoded by FAEPRAA2165_03073.
- H+ + NADPH_C21H30N7O17P3 + trans-Oct-2-enoyl-[acyl-carrier protein]_C19H33N2O8PRS → NADP+_C21H28N7O17P3 + Octanoyl-ACP (n-C8:0ACP)_C19H35N2O8PRS in the cytosol. enoyl-[acyl-carrier-protein] reductase (NADPH) (n-C8:0) (EC 2.3.1.86), encoded by FAEPRAA2165_03068.
- H+ + Malonyl-[acyl-carrier protein]_C14H22N2O10PRS + Octanoyl-ACP (n-C8:0ACP)_C19H35N2O8PRS → CO2_CO2 + acyl carrier protein_C11H21N2O7PRS + 3-Oxodecanoyl-[acyl-carrier protein]_C21H37N2O9PRS in the cytosol. 3-oxoacyl-[acyl-carrier-protein] synthase (n-C10:0) (EC 2.3.1.86), encoded by FAEPRAA2165_03072.
- H+ + NADH_C21H29N7O14P2 + trans-Oct-2-enoyl-[acyl-carrier protein]_C19H33N2O8PRS → NAD+_C21H27N7O14P2 + Octanoyl-ACP (n-C8:0ACP)_C19H35N2O8PRS in the cytosol. enoyl-[acyl-carrier-protein] reductase (NADH) (n-C8:0) (EC 2.3.1.-), encoded by FAEPRAA2165_03068.
- (R)-3-Hydroxyhexanoyl-[acyl-carrier protein]_C17H31N2O9PRS → H2O_H2O + trans-Hex-2-enoyl-[acyl-carrier protein]_C17H29N2O8PRS in the cytosol. 3-hydroxyacyl-[acyl-carrier-protein] dehydratase (n-C6:0) (EC 2.3.1.-, 2.3.1.85, 2.3.1.86), encoded by FAEPRAA2165_03073.
- H+ + NADPH_C21H30N7O17P3 + trans-Hex-2-enoyl-[acyl-carrier protein]_C17H29N2O8PRS → NADP+_C21H28N7O17P3 + Hexanoyl-ACP (n-C6:0ACP)_C17H31N2O8PRS in the cytosol. enoyl-[acyl-carrier-protein] reductase (NADPH) (n-C6:0) (EC 2.3.1.86), encoded by FAEPRAA2165_03068.
- H+ + Malonyl-[acyl-carrier protein]_C14H22N2O10PRS + Hexanoyl-ACP (n-C6:0ACP)_C17H31N2O8PRS → CO2_CO2 + acyl carrier protein_C11H21N2O7PRS + 3-Oxooctanoyl-[acyl-carrier protein]_C19H33N2O9PRS in the cytosol. 3-oxoacyl-[acyl-carrier-protein] synthase (n-C8:0) (EC 2.3.1.86), encoded by FAEPRAA2165_03072.
- H+ + NADH_C21H29N7O14P2 + trans-Hex-2-enoyl-[acyl-carrier protein]_C17H29N2O8PRS → NAD+_C21H27N7O14P2 + Hexanoyl-ACP (n-C6:0ACP)_C17H31N2O8PRS in the cytosol. enoyl-[acyl-carrier-protein] reductase (NADH) (n-C6:0) (EC 2.3.1.-), encoded by FAEPRAA2165_03068.
- (3R)-3-Hydroxyacyl-[acyl-carrier protein]_C15H27N2O9PRS → H2O_H2O + But-2-enoyl-[acyl-carrier protein]_C15H25N2O8PRS in the cytosol. 3-hydroxyacyl-[acyl-carrier-protein] dehydratase (n-C4:0) (EC 4.2.1.58), encoded by FAEPRAA2165_03073.
- H+ + NADPH_C21H30N7O17P3 + But-2-enoyl-[acyl-carrier protein]_C15H25N2O8PRS → NADP+_C21H28N7O17P3 + Butyryl-ACP (n-C4:0ACP)_C15H27N2O8PRS in the cytosol. enoyl-[acyl-carrier-protein] reductase (NADPH) (n-C4:0) (EC 2.3.1.86), encoded by FAEPRAA2165_03068.
- H+ + Malonyl-[acyl-carrier protein]_C14H22N2O10PRS + Butyryl-ACP (n-C4:0ACP)_C15H27N2O8PRS → CO2_CO2 + acyl carrier protein_C11H21N2O7PRS + 3-Oxohexanoyl-[acyl-carrier protein]_C17H29N2O9PRS in the cytosol. 3-oxoacyl-[acyl-carrier-protein] synthase (n-C6:0) (EC 2.3.1.86), encoded by FAEPRAA2165_03072.
- H+ + NADH_C21H29N7O14P2 + But-2-enoyl-[acyl-carrier protein]_C15H25N2O8PRS → NAD+_C21H27N7O14P2 + Butyryl-ACP (n-C4:0ACP)_C15H27N2O8PRS in the cytosol. enoyl-[acyl-carrier-protein] reductase (NADH) (n-C4:0) (EC 2.3.1.-), encoded by FAEPRAA2165_03068.